Caption: Modified and reproduced from reference 130: Moore GJ, Bebchuk JM, Wilds IB, Chen G, Manji HK. Lithium-induced increase in human brain grey matter. Lancet 2000:356:1241-1242. Copyright © 2000, Elsevier Science.
Paper: Enhancing synaptic plasticity and cellular resilience to develop novel, improved treatments for mood disorders. Jorge A. Quiroz, et al. Dialogues Clin Neurosci. 2002 Mar;4(1):73-92. PMC3181673, F1
Pathway figure: Neuroplasticity and cellular resilience in mood disorders
